E3 ubiquitin ligase: Vhl (von Hippel-Lindau tumor suppressor)
Species: Mus musculus
Database: UbiBrowser, known E3 ligase substrates
Description: E3 family: SOCS_VHL_BC-box

Substrates (2):
- Epas1 (endothelial PAS domain protein 1): PMID 22199232
- Hif1a (hypoxia inducible factor 1, alpha subunit): PMID 22199232
